NTNG2: pathway-derived functional interactions
Reactome functional interaction network. Organism: Homo sapiens.

NTNG2 is acted on by [catalysis] GPLD1.